Pathway figure: TRIM proteins in the signaling pathways
Paper: The Role and Mechanism of TRIM Proteins in Gastric Cancer. Wangxi Wu, et al. Cells. 2024 Dec;13(24). PMC11674240, F2
Possible Homo sapiens genes, matched automatically to the figure's text: TNF, TRIM14, TRIM29, TRIM21, TRIM25, TRADD, FADD, TRIM24, TRIM28, SMAD2, TRIM22, TRIM11, TRIM31, TRIM32, TRIM65, SMAD3, TRIM3, TRIM16, TRIM50, APC, CTNNB1, PDK1, TRIM58, SMAD4, TRIM44, TRIM52, TRIM40, TRIM47, TRIM33, TRIM36, TRIM59

Caption: TRIM proteins in the signaling pathways. TRIM proteins play roles in (a) the Wnt/β-catenin signaling pathway, (b) the PI3K/AKT signaling pathway, (c) the TGF-β/Smad signaling pathway, (d) the JAK-STAT signaling pathway, (e) the NF-κB signaling pathway, and (f) the P53 signaling pathway. Arrows with a perpendicular line at the tail: inhibit; arrows: promote. List of abbreviations: LRP5/LRP6 (low-density-lipoprotein-related protein 5/6), Dvl (Dishevelled), GSK-3β (glycogen synthase kinase 3 beta), APC (adenomatous polyposis coli), CK1 (casein kinase 1), TCF/LEF (T cell-specific factor/lymphoid enhancer-binding factor), RTK (receptor tyrosine kinase), PI3K (phosphoinositide 3-kinase), PIP2 (phosphatidylinositol diphosphate), PIP3 (phosphatidylinositol 3-phosphate), PTEN (phosphatase and tensin homolog), AKT (Protein Kinase B), PHLPP (pleckstrin homology domain leucine-rich repeat protein phosphatase), PDK1 (phosphoinositide-dependent protein kinase-1), mTORC1 (mechanistic target of rapamycin complex 1), TGF-β (transforming growth factor-β), SMAD (small mothers against decapentaplegic), Jak (janus kinase), STAT (signal transducer and activator of transcription), TNF (tumor necrosis factor), TNFR1 (tumor necrosis factor receptor 1), TRADD (tumor necrosis factor receptor type 1-associated death domain protein), FADD (Fas-associated protein with death domain), TRAF2 (TNF receptor-associated factor 2), TAK1 (transforming growth factor-beta-activated kinase 1), RIP (receptor-interacting protein), NEMO (NF-κB essential modulator), IκB (inhibitor of κB), IKK (IκB kinase)
